Pathway: sphingolipid metabolism
Organism: Cricetulus griseus (Chinese hamster) (Cricetulus barabensis griseus)

Class: Lipid metabolism

Member: Serine palmitoyltransferase 1, gene SPTLC1, UniProt O54695, EC 2.3.1.50
  L-serine + hexadecanoyl-CoA + H(+) => 3-oxosphinganine + CO2 + CoA [RHEA:14761]
  octadecanoyl-CoA + L-serine + H(+) => 3-oxoeicosasphinganine + CO2 + CoA [RHEA:33683]
  tetradecanoyl-CoA + L-serine + H(+) => 3-oxohexadecasphinganine + CO2 + CoA [RHEA:35675]
  dodecanoyl-CoA + L-serine + H(+) => 3-oxotetradecasphinganine + CO2 + CoA [RHEA:35679]
  Cofactors: pyridoxal 5'-phosphate
  Regulation: SPT complex catalytic activity is negatively regulated by ORMDL proteins, including ORMDL3, in the presence of ceramides (By similarity). This mechanism allows to maintain ceramide levels at sufficient concentrations for the production of complex sphingolipids, but which prevents the accumulation of ceramides to levels that trigger apoptosis (Probable).
  Location: Endoplasmic reticulum membrane; Single-pass membrane protein
  Function: Component of the serine palmitoyltransferase multisubunit enzyme (SPT) that catalyzes the initial and rate-limiting step in sphingolipid biosynthesis by condensing L-serine and activated acyl-CoA (most commonly palmitoyl-CoA) to form long-chain bases. The SPT complex is also composed of SPTLC2 or SPTLC3 and SPTSSA or SPTSSB. Within this complex, the heterodimer with SPTLC2 or SPTLC3 forms the catalytic core. The composition of the serine palmitoyltransferase (SPT) complex determines the substrate preference. The SPTLC1-SPTLC2-SPTSSA complex shows a strong preference for C16-CoA substrate, while the SPTLC1-SPTLC3-SPTSSA isozyme uses both C14-CoA and C16-CoA as substrates, with a slight preference for C14-CoA. The SPTLC1-SPTLC2-SPTSSB complex shows a strong preference for C18-CoA substrate, while the SPTLC1-SPTLC3-SPTSSB isozyme displays an ability to use a broader range of acyl-CoAs, without apparent preference (By similarity). Required for adipocyte cell viability and metabolic homeostasis (By similarity).
Member: Serine palmitoyltransferase 2, gene SPTLC2, UniProt O54694, EC 2.3.1.50
  L-serine + hexadecanoyl-CoA + H(+) => 3-oxosphinganine + CO2 + CoA [RHEA:14761]
  octadecanoyl-CoA + L-serine + H(+) => 3-oxoeicosasphinganine + CO2 + CoA [RHEA:33683]
  Cofactors: pyridoxal 5'-phosphate
  Regulation: SPT complex catalytic activity is negatively regulated by ORMDL proteins, including ORMDL3, in the presence of ceramides. This mechanism allows to maintain ceramide levels at sufficient concentrations for the production of complex sphingolipids, but which prevents the accumulation of ceramides to levels that trigger apoptosis.
  Location: Endoplasmic reticulum membrane; Single-pass membrane protein
